MNXR203814: reaction in the MetaNetX namespace

Reaction: UDP + an N(4)-{beta-D-Gal-(1->4)-beta-D-GlcNAc-(1->2)-alpha-D-Man-(1->3)-[beta-D-Gal-(1->4)-beta-D-GlcNAc-(1->2)-alpha-D-Man-(1->6)]-beta-D-Man-(1->4)-beta-D-GlcNAc-(1->4)-[alpha-L-Fuc-(1->6)]-beta-D-GlcNAc}-L-asparaginyl-[protein] = UDP-alpha-D-galactose + an N(4)-{beta-D-GlcNAc-(1->2)-alpha-D-Man-(1->3)-[beta-D-Gal-(1->4)-beta-D-GlcNAc-(1->2)-alpha-D-Man-(1->6)]-beta-D-Man-(1->4)-beta-D-GlcNAc-(1->4)-[alpha-L-Fuc-(1->6)]-beta-D-GlcNAc}-L-asparaginyl-[protein]
Not balanced or not checked.
Compounds:
- UDP (MNXM1102128; chebi:58223), C9H11N2O12P2, charge -3, SMILES O=C1C=CN([C@@H]2O[C@H](COP(=O)([O-])OP(=O)([O-])[O-])[C@@H](O)[C@H]2O)C(=O)N1
- an N(4)-{beta-D-Gal-(1->4)-beta-D-GlcNAc-(1->2)-alpha-D-Man-(1->3)-[beta-D-Gal-(1->4)-beta-D-GlcNAc-(1->2)-alpha-D-Man-(1->6)]-beta-D-Man-(1->4)-beta-D-GlcNAc-(1->4)-[alpha-L-Fuc-(1->6)]-beta-D-GlcNAc}-L-asparaginyl-[protein] (MNXM1563545; rheaG:20250)
- UDP-alpha-D-galactose (MNXM1104754; chebi:66914), C15H22N2O17P2, charge -2, SMILES O=C1C=CN([C@@H]2O[C@H](COP(=O)([O-])OP(=O)([O-])O[C@H]3O[C@H](CO)[C@H](O)[C@H](O)[C@H]3O)[C@@H](O)[C@H]2O)C(=O)N1
- an N(4)-{beta-D-GlcNAc-(1->2)-alpha-D-Man-(1->3)-[beta-D-Gal-(1->4)-beta-D-GlcNAc-(1->2)-alpha-D-Man-(1->6)]-beta-D-Man-(1->4)-beta-D-GlcNAc-(1->4)-[alpha-L-Fuc-(1->6)]-beta-D-GlcNAc}-L-asparaginyl-[protein] (MNXM1563549; rheaG:20254)

The same reaction in each source database:
- Rhea 83939: an N(4)-{beta-D-GlcNAc-(1->2)-alpha-D-Man-(1->3)-[beta-D-Gal-(1->4)-beta-D-GlcNAc-(1->2)-alpha-D-Man-(1->6)]-beta-D-Man-(1->4)-beta-D-GlcNAc-(1->4)-[alpha-L-Fuc-(1->6)]-beta-D-GlcNAc}-L-asparaginyl-[protein] + UDP-alpha-D-galactose = an N(4)-{beta-D-Gal-(1->4)-beta-D-GlcNAc-(1->2)-alpha-D-Man-(1->3)-[beta-D-Gal-(1->4)-beta-D-GlcNAc-(1->2)-alpha-D-Man-(1->6)]-beta-D-Man-(1->4)-beta-D-GlcNAc-(1->4)-[alpha-L-Fuc-(1->6)]-beta-D-GlcNAc}-L-asparaginyl-[protein] + UDP + H(+)
